Organism: Arabidopsis thaliana

Ligands in cell-cell communication lists:
PAP3 (Purple acid phosphatase 3): listed by PlantPhoneDB; from IntAct; from BIOGRID

Receptor: LECRKA4.1